Menaquinone biosynthesis in Thermotoga maritima (strain ATCC 43589 / DSM 3109 / JCM 10099 / NBRC 100826 / MSB8)

Class: Quinol/quinone metabolism

Sub-pathway: menaquinol from 1,4-dihydroxy-2-naphthoate
Step 2 of 2: Demethylmenaquinone methyltransferase, gene menG (TM_0753), UniProt Q9WZL2, EC 2.1.1.163
  a 2-demethylmenaquinol + S-adenosyl-L-methionine = a menaquinol + S-adenosyl-L-homocysteine + H(+) [RHEA:42640]
  Function: Methyltransferase required for the conversion of demethylmenaquinol (DMKH2) to menaquinol (MKH2).
  Evidence for the pathway: by sequence model
